A tailoring enzyme of natural product biosynthesis.

Previously referenced retired MIBiG ID BGC0003008.

Reaction 1: biaryl bond formation. Macrocyclisation of Tyr-Trp via biaryl bond formation.
  CC(C)C[C@H](NC(=O)[C@H](C)N)C(=O)N[C@@H](C)C(=O)NCC(=O)N[C@@H](C)C(=O)N[C@@H](Cc1ccc(O)cc1)C(=O)N1CCC[C@H]1C(=O)N[C@@H](Cc1c[nH]c2ccccc12)C(=O)N[C@@H](Cc1cnc[nH]1)C(=O)O => CC(C)C[C@H](NC(=O)[C@H](C)N)C(=O)N[C@@H](C)C(=O)NCC(=O)N[C@@H](C)C(=O)N[C@H]1Cc2ccc(O)c(c2)-c2ccc3[nH]cc(c3c2)C[C@@H](C(=O)N[C@@H](Cc2cnc[nH]2)C(=O)O)NC(=O)[C@@H]2CCCN2C1=O (Macrocyclisation of the MciA precursor peptide.)
  reaction SMARTS: [#6:1]-[#6:2](-[#6:4]/[#6@@:5](-[#6:12](-[#7:14]-[#6@:15](-[#6:17](-[#7:19]-[#6:20]-[#6:21](-[#7:23]-[#6@:24](-[#6:26](-[#7:28]\[#6@:29](-[#6:38](-[#7:40]1-[#6@:44](/[#6:45](-[#7:47]/[#6@:48](-[#6:59](-[#7:61]/[#6@:62](-[#6:69](-[#8:71])=[#8:70])-[#6:63]-[#6:64]2:[nH:68]:[#6:67]:[#7:66]:[#6:65]:2)=[#8:60])-[#6:49]-[#6:50]2:[#6:58]3:[#6:53](:[#6:54]:[#6:55]:[#6:56]:[#6:57]:3):[nH:52]:[#6:51]:2)=[#8:46])-[#6:43]-[#6:42]-[#6:41]-1)=[#8:39])-[#6:30]-[#6:31]1:[#6:37]:[#6:36]:[#6:34](-[#8:35]):[#6:33]:[#6:32]:1)=[#8:27])\[#6:25])=[#8:22])=[#8:18])\[#6:16])=[#8:13])-[#7:6]-[#6:7](-[#6@@:9](/[#7:11])-[#6:10])=[#8:8])-[#6:3]>>[#6:3]-[#6:2](-[#6:4]/[#6@@:5](-[#6:12](-[#7:14]-[#6@:15](-[#6:17](-[#7:19]-[#6:20]-[#6:21](-[#7:23]-[#6@:24](-[#6:26](-[#7:28]\[#6@@:29]1-[#6:38](-[#7:40]2-[#6@:44](/[#6:45](-[#7:47]/[#6@:48](-[#6:59](-[#7:61]/[#6@:62](-[#6:69](-[#8:71])=[#8:70])-[#6:63]-[#6:64]3:[nH:68]:[#6:67]:[#7:66]:[#6:65]:3)=[#8:60])-[#6:49]-[#6:50]3:[#6:58]4:[#6:53](:[#6:54]:[#6:55]:[#6:56](-[#6:33]5:[#6:32]:[#6:31](:[#6:37]:[#6:36]:[#6:34]:5-[#8:35])-[#6:30]-1):[#6:57]:4):[nH:52]:[#6:51]:3)=[#8:46])-[#6:43]-[#6:42]-[#6:41]-2)=[#8:39])=[#8:27])\[#6:25])=[#8:22])=[#8:18])\[#6:16])=[#8:13])-[#7:6]-[#6:7](-[#6@@:9](/[#7:11])-[#6:10])=[#8:8])-[#6:1]
  evidence: In vitro assay; doi:10.1002/anie.202311533

References: doi:10.1002/anie.202311533

The enzyme is MciB, Cytochrome P450 (MITE MITE0000149; uniprot A0A1C6TS88, genpept SCL44650.1).